Proposed model of the role of PDE5 in the regulation of aromatase in osteoblasts
Inhibition of Phosphodiesterase 5 Promotes the Aromatase-Mediated Estrogen Biosynthesis in Osteoblastic Cells by Activation of cGMP/PKG/SHP2 Pathway. Wisanee Wisanwattana, et al. Front Endocrinol (Lausanne). 2021;12:636784. PMC7995890, F7

Proposed model of the role of PDE5 in the regulation of aromatase in osteoblasts. 14 inhibits the activity of PDE5, thereby stimulating the intracellular cGMP level, which causes PKG activation. PKG activation by 14 stimulated the activity of SHP2, which subsequently activated Src and ERK signaling and increased ERK-dependent gene expression, including that of aromatase, in osteoblasts.

Text mining of the figure suggests these Mus musculus genes: Src, Och, oh
